Organism: Thiobacillus denitrificans (strain ATCC 25259 / T1)

Sub-pathway: AMP from ADP
Step 1 of 1: Adenylate kinase, gene adk (Tbd_1504), UniProt Q3SIR8, EC 2.7.4.3
  AMP + ATP = 2 ADP [RHEA:12973]
  Location: Cytoplasm
  Evidence for the pathway: by sequence model

Pathway: AMP biosynthesis via salvage pathway (purine metabolism) in Thiobacillus denitrificans (strain ATCC 25259 / T1).
